SRRM1: innate immunity interactions
Curated in InnateDB. Organism: Homo sapiens.

ZNF22 interacts with SRRM1 (physical association). anti tag coimmunoprecipitation, epithelial cell, embryonic kidney cell line, PMID 26186194